PAX1 (paired box 1)
Signalling relations curated in SPIKE. Organism: Homo sapiens.

Member of: PAX (family)
Interacts with: MEOX2 (IP) [PMID 16713569]; MEOX1 (Y2H) [PMID 11423130]